Pathway: adenosylcobalamin biosynthesis
Organism: Geobacter metallireducens (strain ATCC 53774 / DSM 7210 / GS-15)

Class: Cofactor biosynthesis

Member: Cobalamin biosynthesis protein CobD, gene cobD (Gmet_0486), UniProt Q39YE5
  Location: Cell membrane; Multi-pass membrane protein
  Function: Converts cobyric acid to cobinamide by the addition of aminopropanol on the F carboxylic group.
  Evidence for the pathway: by sequence model

Sub-pathway: cob(II)yrinate a,c-diamide from sirohydrochlorin (anaerobic route)
Step 6 of 10: Cobalt-precorrin-5B C(1)-methyltransferase, gene cbiD (Gmet_0478), UniProt Q39YF3, EC 2.1.1.195
  Co-precorrin-5B + S-adenosyl-L-methionine = Co-precorrin-6A + S-adenosyl-L-homocysteine [RHEA:26285]
  Function: Catalyzes the methylation of C-1 in cobalt-precorrin-5B to form cobalt-precorrin-6A.
  Evidence for the pathway: by sequence model
